Compound: 7,2'-Dihydroxy-4'-methoxy-isoflavanol
KEGG compound C16187
Also called: DMI; (3R,4R)-4'-Methoxyisoflavan-2',4,7-triol

Properties:
Formula: C16H16O5
Exact mass: 288.0998
Mol weight: 288.29

Reactions:
(-)-Vestitone + NADPH + H+ <=> 7,2'-Dihydroxy-4'-methoxy-isoflavanol + NADP+ (R07737, EC 1.1.1.348)
7,2'-Dihydroxy-4'-methoxy-isoflavanol <=> Medicarpin + H2O (R07738, EC 4.2.1.139)

Pathways:
Isoflavonoid biosynthesis (map00943)
Metabolic pathways (map01100)
Biosynthesis of secondary metabolites (map01110)

Modules:
Pterocarpan biosynthesis, daidzein => medicarpin (M00942)

Classification:
Lipids > PK  Polyketides > PK12 Flavonoids > PK1208 Isoflavans
Phytochemical compounds > Flavonoids > Isoflavonoids > Isoflavanes

Cross-references:
PubChem: 47205495
ChEBI: 71335 72646
NIKKAJI: J2.798.747H
